Ampelopsin (cpd01858) in ModelSEED biochemistry

formula C15H12O8, charge 0, mass 320.0; SMILES O=C1c2c(O)cc(O)cc2O[C@H](c2cc(O)c(O)c(O)c2)[C@H]1O; InChIKey KJXSIXMJHKAJOD-LSDHHAIUSA-N

Synonyms: (+)-Ampelopsin; (+)-Dihydromyricetin; (+)-ampelopsin; (+)-dihydromyricetin; (2R,3R)-2,3-dihydro-3,5,7-trihydroxy-2-(3,4,5-trihydroxyphenyl)-4H-1-benzopyran-4-one; (2R,3R)-3,3',4',5,5',7-hexahydroxy-2,3-dihydroflavanonol; (2R,3R)-3,5,7,3',4',5'-hexahydroxyflavanone; (2R,3R)-3,5,7-trihydroxy-2-(3,4,5-trihydroxyphenyl)-2,3-dihydro-4H-chromen-4-one

KEGG C02906; MetaCyc CPD-7087; ChEBI 28429

Formed in:
- 2 NADPH + 2 O2 + 2 H+ + Aromadendrin => 2 NADP + Ampelopsin (rxn02240, EC 1.14.13.88)
- NADPH + O2 + H+ + Taxifolin => H2O + NADP + Ampelopsin (rxn02601, EC 1.14.13.88)
- NADP + Leucodelphinidin <=> NADPH + H+ + Ampelopsin (rxn03413, EC 1.1.1.219)
- O2 + 2-Oxoglutarate + Dihydrotricetin => CO2 + Succinate + Ampelopsin (rxn03414, EC 1.14.11.9)
- 2 NADPH + 2 O2 + 2 H+ + Aromadendrin => 2 H2O + 2 NADP + Ampelopsin (rxn06317, EC 1.14.13.88)
- 2 O2 + Aromadendrin + 2 Reduced flavin <=> 2 H2O + 2 H+ + Ampelopsin + 2 Flavin (rxn45113)
- O2 + Taxifolin + Reduced flavin <=> H2O + H+ + Ampelopsin + Flavin (rxn46350)
- 2 O2 + Aromadendrin + 2 reduced [NADPH--hemoprotein reductase] <=> 2 H2O + 2 H+ + Ampelopsin + 2 oxidized [NADPH--hemoprotein reductase] (rxn54989)
- O2 + Taxifolin + reduced [NADPH--hemoprotein reductase] <=> H2O + H+ + Ampelopsin + oxidized [NADPH--hemoprotein reductase] (rxn54991)
Consumed in:
- O2 + 2-Oxoglutarate + Ampelopsin => H2O + CO2 + Succinate + H+ + Myricetin (rxn04394, EC 1.14.11.23, 1.14.20.6)
- NADPH + H+ + Ampelopsin <=> NADP + Leucodelphinidin (rxn31373, EC 1.1.1.219)